Perhexiline
organism not stated, Comparative Toxicogenomics Database, MeSH D010480

Perhexiline results in decreased activity of protein:
- CPT2 (PMID 12439634)
